phospholipid remodeling (phosphatidate, yeast)

Source: MetaCyc pathway diagram

Processes:
1. dioleoyl phosphatidate + H2O => oleate + H+ + 1-oleoyl-sn-glycerol 3-phosphate
2. oleoyl-CoA + 1-oleoyl-sn-glycerol 3-phosphate => coenzyme A + dioleoyl phosphatidate
   catalysed by: YDL052C (needs or is activated by Mg2+, a 2,3,4-saturated 2-lysophosphatidate); YPR139C; YKR089C [lipid droplet] (inhibited by Zn2+ [lipid droplet], Cu2+ [lipid droplet], Triton X-100 [lipid droplet]); YOR081C (inhibited by Cu2+, Triton X-100, Zn2+); YOR175C (inhibited by Zn2+)

Identifier: PWY-7417
